Pathway figure: Depletion of PARP1 in macrophages enhances communication between macrophages and NK cells
Paper: Role of Macrophage PARP1 in the Regulation of Crosstalk between Adipose Immune Cells and Adipocytes during Diet-induced Obesity. Jingbo Zhu, et al. bioRxiv. 2025 Jun 22;NA(NA). PMC12262294, F7
Candidate Homo sapiens genes, from OCR of the figure and alias matching: PARP1, MRC1, PTPRC, CD163, MAX
Candidate Mus musculus genes, from OCR of the figure and alias matching: Parp1, Mrc1, Ptprc, Cd163, Max

Caption: (A) Chord diagrams showing the signaling interactions among cell subpopulations from scRNA-seq (macrophage, NK cell, T cell, and B cell) between control and Parp1 KOLysM groups, analyzed by CellChat.(B) Bubble plots showing ligand-receptor interaction pathways among cell subpopulations from scRNA-seq between control and Parp1 KOLysM groups, analyzed by CellChat.(C) Violin plots showing expression level of M2-type marker genes Mrc1 and Cd136 in macrophage cluster from scRNA-seq between control and Parp1 KOLysM groups, analyzed by Wilcoxon Signed-Rank test (p value as indicated).(D) Schematic presentation showing that macrophage PARP1 is critical in the maintenance of adipose tissue inflammatory and metabolic homeostasis. Deficiency of PARP1 in macrophage not only affect macrophage, but also promotes cell-cell crosstalk among macrophage, preadipocyte, adipocyte and NK cell, driving the development of obesity
